Or6z1 (MGI:MGI:3031182)
GO-CAM causal activity model. Organism: Mus musculus.

Annotated activities:
- Or6z1 acts causally upstream of or within sensory perception of smell [PMID 14611657]
- Or6z1 acts causally upstream of or within G protein-coupled receptor signaling pathway [PMID 14611657]
- Or6z1 has olfactory receptor activity [PMID 14611657]
Other statements:
- Or6z1 (located in membrane) [PMID 14611657]